Integrin-mediated cell adhesion
Danio rerio pathway, WikiPathways WP1386
This pathway was inferred from Homo sapiens pathway WP185(r21067)] with a 68% conversion rate.
Classified as: integrin mediated signaling pathway

Integrins are receptors that mediate attachment between a cell and the tissues surrounding it, which may be other cells or the extracellular matrix (ECM). They also play a role in cell signaling and thereby define cellular shape, mobility, and regulate the cell cycle.

Source: Wikipedia

Steps of the pathway:
- LOC100002756 (sorbs1) -- vcl (vcla)
- zgc:171680 (zyx) -- zgc:162320 (vaspa)
- TNS1 -- vcl (vcla)
- ITGB -- ACTN
- ITGB -- tln1
- ITGB -- (cav2, cav3, cav1)
- ITGB -- LOC563639 (shc1)
- tln1 -- ptk2.1 (ptk2ab)
- tln1 -- CAPNS1
- ptk2.1 (ptk2ab) leads to zgc:175192 (bcar1)
- ptk2.1 (ptk2ab) leads to pik3r2
- zgc:175192 (bcar1) leads to crk
- crk leads to CH211-127H20.2 (rapgef1a)
- CH211-127H20.2 (rapgef1a) leads to (rap1a (rap1aa), rap1b)
- (rap1a (rap1aa), rap1b) leads to mapk10
- mapk10 leads to cell maintenance (dashed line)
- cdc42l leads to PAK
- PAK leads to mapk10
- PAK -- ARHGEF7
- pxn (pxna) leads to zgc:175192 (bcar1)
- pxn (pxna) leads to DKEY-234H16.4 (git2a)
- pxn (pxna) -- ptk2.1 (ptk2ab)
- DKEY-234H16.4 (git2a) leads to ARHGEF7
- rac2 leads to PAK
- rac2 leads to cell motility (dashed line)
- zgc:153787 (pdpk1a) leads to (LOC560549 (akt3a), akt2, LOC792354)
- (LOC560549 (akt3a), akt2, LOC792354) leads to cell maintenance (dashed line)
- CAPN leads to src
- src leads to ptk2.1 (ptk2ab)
- ptk2.1 (ptk2ab) leads to MEK
- MEK leads to ERK
- ERK leads to MYLK2
- ERK leads to cell proliferation (dashed line)
- MYLK2 leads to MYO
- MYO -- F-actin
- (pik3r2, p110) leads to signaling system; Phosphatidylinositiol
- (pik3r2, p110) leads to (LOC560549 (akt3a), akt2, LOC792354)
- rho leads to PI5K
- rho leads to (ROCK1, rock2a)
- PI5K leads to signaling system; Phosphatidylinositiol
- (ROCK1, rock2a) leads to MYO-P
- MYO-P leads to MYO
- grb2 (grb2b) leads to SOS1
- SOS1 leads to HRAS (hrasa)
- HRAS (hrasa) leads to RAF
- RAF leads to MEK

Also drawn, without a connecting line: dock1; src; CSK; rac1 (rac1a); ilk; RAC3 (rac3a); LOC100007176; fynb; raf1 (raf1a); map2k1; mapk1; braf; zgc:172250 (map2k2b); mapk4; zgc:92074 (araf); MAP2K3; mapk6; zgc:172137 (map2k5); mapk7; map2k6; MAPK12 (mapk12a); LOC570868 (itga1); ITGA7; ITGAE; ITGB1; LOC797491 (itgb7); sepp1a (selenop); pak1; CAPN1 (si:ch211-202f3.3); capn7; LOC100151619; ITGA8; LOC557935 (zmp:0000001082); LOC557797 (itgb2); itgb8; pak2a; capn2l; capn9; LOC407685 (itga3a); zgc:63474 (itga9); ITGAL; itgb3b; PAK3; capn3 (capn3a); LOC570311 (capn10); ITGA4; LOC572348 (itga10); ITGAM; ITGB4; zgc:92014 (pak4); CAPN5; CAPN11; itga5; ITGA11; itgav; itgb5; PAK6; CAPN6; itga6 (itga6a); itga2b; ITGAX; LOC571984 (itgb6)

Gene products (85): itga4, capn9, ilk, ptk2ab, itgb3b, sos1, zyx, rap1aa, crk, itga7, itgb7, zmp:0000001082, selenop, rock1, itgav, itga3a, vcla, rapgef1a, itga2b, rac2, pxna, pak6, map2k1, bcar1, itgb4, itgb8, pdpk1a, capn3a, src, dock1, vav3b, braf, cav2, araf, capn10, itga1, fynb, mapk10, csk, cav3, rho, hrasa, mapk7, cav1, itgb6, mapk6, shc1, capn2l, akt3a, map2k2b, pik3r2, itga9, capn7, itga5, itga10, raf1a, vav2, cdc42l, map2k5, itgb2, pak2a, mapk1, sorbs1, rap1b, map2k6, LOC100151619, akt2, si:ch211-202f3.3, rac1a, rock2a, git2a, vaspa, itga6a, pak1, LOC792354, grb2b, itgb5, itga8, mylk2, pak4, mapk4, mapk12a, rac3a, tln1, LOC100007176

Diagram labels: C3G; p130 Cas; ITGA; ECM; F-actin; PI3K; Integrin alpha; Integrin beta; CAPN; PAK
Notes on components:
- capn9: CAPN9; calpain 9 (nCL-4) [EC:3.4.22.17
- ilk: ILK; integrin-linked kinase [EC:2.7.1.-]
- ptk2.1 (ptk2ab): PTK2; PTK2 protein tyrosine kinase 2 [EC:2.7.1.112
- SOS1: SOS1; son of sevenless homolog 1 (Drosophila)
- rap1a (rap1aa): RAP1A; RAP1A member of RAS oncogene family
- crk: CRK; v-crk sarcoma virus CT10 oncogene homolog (avian
- CAPN5: CAPN5; calpain
- sepp1a (selenop): SEPP1; selenoprotein P plasma
- ROCK1: ROCK1; Rho-associated coiled-coil containing protein kinase
- vcl (vcla): VCL; vinculin
- CH211-127H20.2 (rapgef1a): GRF2; guanine nucleotide-releasing factor 2 (specific for crk proto-oncogene
- CAPN6: CAPN6; calpain 6 [EC:3.4.22.17]
- rac2: RAC2; ras-related C3 botulinum toxin substrate 2 (rho family small GTP binding protein Rac2)
- pxn (pxna): PXN; paxillin
- PAK6: PAK6; p21(CDKN1A)-activated kinase
- map2k1: MAP2K1; mitogen-activated protein kinase kinase 1 [EC:2.7.1.-]
- zgc:175192 (bcar1): BCAR1; breast cancer anti-estrogen resistance 1
- zgc:153787 (pdpk1a): PDPK1; 3-phosphoinositide dependent protein kinase-1 [EC:2.7.1.37]
- capn3 (capn3a): CAPN3; calpain 3 (p94) [EC:3.4.22.17]
- src: SRC; v-src sarcoma (Schmidt-Ruppin A-2) viral oncogene homolog (avian) [EC:2.7.1.112]
- dock1: DOCK1; dedicator of cyto-kinesis
- wu:fk86g11 (vav3b): VAV3; vav 3 oncogene
- braf: BRAF; v-raf murine sarcoma viral oncogene homolog B1 [EC:2.7.1.-]
- cav2: CAV2; caveolin 2
- zgc:92074 (araf): ARAF1; v-raf murine sarcoma 3611 viral oncogene homolog 1 [EC:2.7.1.-]
- CAPN11: CAPN11; calpain 11 [EC:3.4.22.17]
- LOC570311 (capn10): CAPN10; calpain 10 [EC:3.4.22.17
- fynb: FYN; FYN oncogene related to SRC FGR YES [EC:2.7.1.112]
- CSK: CSK; c-src tyrosine kinase [EC:2.7.1.112]
- cav3: CAV3; caveolin 3
- rho: RHO; rhodopsin (opsin 2 rod pigment) (retinitis pigmentosa 4 autosomal dominant)
- mapk7: MAPK7; mitogen-activated protein kinase 7 [EC:2.7.1.-
- cav1: CAV1; caveolin 1 caveolae protein 22kD
- mapk6: MAPK6; mitogen-activated protein kinase 6 [EC:2.7.1.-]
- LOC563639 (shc1): SHC1; SHC (Src homology 2 domain containing) transforming protein 1
- capn2l: CAPN2; calpain 2 (m/II) large subunit [EC:3.4.22.17]
- LOC560549 (akt3a): AKT3; v-akt murine thymoma viral oncogene homolog 3 (protein kinase B gamma) [EC:2.7.1.-]
- zgc:172250 (map2k2b): MAP2K2; mitogen-activated protein kinase kinase 2 [EC:2.7.1.-]
- pik3r2: PIK3R2; phosphoinositide-3-kinase regulatory subunit polypeptide 2 (p85 beta)
- capn7: CAPN7; calpain 7 [EC:3.4.22.17
- raf1 (raf1a): RAF1; v-raf-1 murine leukemia viral oncogene homolog 1 [EC:2.7.1.-]
- VAV2: VAV2; vav 2 oncogene
- cdc42l: CDC42; cell division cycle 42 (GTP binding protein 25kD)
- zgc:172137 (map2k5): MAP2K5; mitogen-activated protein kinase kinase 5 [EC:2.7.1.-]
- CAPNS1: CAPNS1; calpain small subunit 1 [EC:3.4.22.17]
- pak2a: PAK2; p21 (CDKN1A)-activated kinase 2 [EC:2.7.1.-]
- MAP2K3: MAP2K3; mitogen-activated protein kinase kinase 3 [EC:2.7.1.-]
- mapk1: MAPK1; mitogen-activated protein kinase 1 [EC:2.7.1.-]
- LOC100002756 (sorbs1): SH3D5; SH3-domain protein 5 (ponsin
- rap1b: RAP1B; RAP1B member of RAS oncogene family
- map2k6: MAP2K6; mitogen-activated protein kinase kinase 6 [EC:2.7.1.-
- PAK3: PAK3; p21 (CDKN1A)-activated kinase 3 [EC:2.7.1.-]
- akt2: AKT2; v-akt murine thymoma viral oncogene homolog 2 [EC:2.7.1.-]
- CAPN1 (si:ch211-202f3.3): CAPN1; calpain 1 (mu/I) large subunit [EC:3.4.22.17]
- rac1 (rac1a): RAC1; ras-related C3 botulinum toxin substrate 1 (rho family small GTP binding protein Rac1)
- rock2a: ROCK2; Rho-associated coiled-coil containing protein kinase
- DKEY-234H16.4 (git2a): GIT2; G protein-coupled receptor kinase-interactor 2
- zgc:162320 (vaspa): VASP; vasodilator-stimulated phosphoprotein
- pak1: PAK1; p21/Cdc42/Rac1-activated kinase 1 (STE20 homolog yeast) [EC:2.7.1.-]
- LOC792354: AKT1; v-akt murine thymoma viral oncogene homolog 1 [EC:2.7.1.-]
- grb2 (grb2b): GRB2; growth factor receptor-bound protein 2
- ARHGEF7: ARHGEF7; Rho guanine nucleotide exchange factor (GEF) 7
- MYLK2: MYLK2; myosin light chain kinase 2 skeletal muscle [EC:2.7.1.117
- zgc:92014 (pak4): PAK4; p21(CDKN1A)-activated kinase 4 [EC:2.7.1.-]
- mapk4: MAPK4; mitogen-activated protein kinase 4 [EC:2.7.1.-]
- MAPK12 (mapk12a): MAPK12; mitogen-activated protein kinase 12 [EC:2.7.1.-]
- RAC3 (rac3a): RAC3; ras-related C3 botulinum toxin substrate 3 (rho family small GTP binding protein Rac3)
- tln1: TLN1; talin 1
- LOC100007176: SHC3; neuronal Sh
References:
- Sepulveda JL et al. (2005) Assembly and signaling of adhesion complexes. Curr Top Dev Biol. PMID 16125000